Curated chemical-gene interactions, Comparative Toxicogenomics Database
Organism: organism not stated

The compound binds to protein:
- MPO (PMID 8132563)

Interactions in context:
- 1,2-bis(2-aminophenoxy)ethane N,N,N',N'-tetraacetic acid acetoxymethyl ester inhibits the reaction [the compound results in increased activity of PRKCA protein] (PMID 23466501)

Compound: 4-cresol (MeSH C032538)
